Protein: MTURN (maturin, neural progenitor differentiation regulator homolog)
Species: Homo sapiens
Database: PhosphoSitePlus regulatory sites
UniProt: Q8N3F0

Modified sites with a known effect (1):
- S58 phosphorylation: GDNFHVWsESEDCLP | domain DUF4581 | function: molecular association, regulation | process: transcription, induced | protein binding: IKKA (disrupted); IKKB (disrupted) | note: loss of the ability to inhibit virus-triggered signaling | PMID 28704656
